A biochemical reaction

## Equation
Glycine + H2O + Oxygen <=> Glyoxylate + Ammonia + Hydrogen peroxide

## Compounds
H2O (C00001, H2O)
Oxygen (C00007, O2)
Ammonia (C00014, NH3)
Hydrogen peroxide (C00027, H2O2)
Glycine (C00037, C2H5NO2)
Glyoxylate (C00048, C2H2O3)

## Substrate-product pairs
Glycine / Glyoxylate (RC00018)
Oxygen / Hydrogen peroxide (RC02755)
Ammonia / Glycine (RC02834)

## Pathways
Glycine, serine and threonine metabolism (map00260)
Metabolic pathways (map01100)

This reaction is glycine:oxygen oxidoreductase (deaminating).
KEGG reaction R00366
Also called: aminoacetic acid:oxygen oxidoreductase (deaminating)

## Enzymes
glycine oxidase (EC 1.4.3.19)
D-amino-acid oxidase (EC 1.4.3.3)

## Orthologs
D-amino-acid oxidase (DAO, aao, K00273): human DAO

## Cross-references
RHEA: 11535
